Organism: Escherichia coli (strain K12 / DH10B)

Sub-pathway: 2-dehydro-3-deoxy-D-gluconate from pectin
Step 4 of 5: 4-deoxy-L-threo-5-hexosulose-uronate ketol-isomerase, gene kduI (ECDH10B_3015), UniProt B1XED7, EC 5.3.1.17
  5-dehydro-4-deoxy-D-glucuronate = 3-deoxy-D-glycero-2,5-hexodiulosonate [RHEA:23896]
  Cofactors: Zn(2+)
  Evidence for the pathway: by sequence model

Pathway: pectin degradation (glycan metabolism) in Escherichia coli (strain K12 / DH10B).
